Caption: Glyoxalase enzyme system normal pathway.
Paper: Design, Synthesis and Biological Evaluation of 1,4-Benzenesulfonamide Derivatives as Glyoxalase I Inhibitors. Suaad Abdallah Audat, et al. Drug Des Devel Ther. 2022;16:873-885. PMC8976160, F1
Pathway figure: Design, Synthesis and Biological Evaluation of 1,4-Benzenesulfonamide Derivatives as Glyoxalase I Inhibitors
